Reaction: 6-sulfo-beta-D-quinovose,FMNH2:oxygen oxidoreductase
KEGG reaction R13570

Equation:
6-Sulfo-beta-D-quinovose + Reduced FMN + Oxygen <=> 6-Dehydro-D-glucose + FMN + Sulfite + H2O

Compounds:
H2O (C00001, H2O)
Oxygen (C00007, O2)
FMN (C00061, C17H21N4O9P)
Sulfite (C00094, H2SO3)
Reduced FMN (C01847, C17H23N4O9P)
6-Sulfo-beta-D-quinovose (C22078, C6H12O8S)
6-Dehydro-D-glucose (C22508, C6H10O6)

Enzymes:
sulfoquinovose monooxygenase (EC 1.14.14.181)

Orthologs:
sulfoquinovose monooxygenase (smoC, squD, K26058)
sulfoquinovose monooxygenase component (smoA, K28637)

References:
Sharma M et al. Oxidative desulfurization pathway for complete catabolism of sulfoquinovose by bacteria. Proc Natl Acad Sci U S A 119:e2116022119 (2022) PMID:35074914
